EC 1.14.14.133: 1,8-cineole 2-endo-monooxygenase

Reaction catalysed:
- 1,8-cineole + reduced [flavodoxin] + O2 = 2-endo-hydroxy-1,8-cineole + oxidized [flavodoxin] + H2O + H(+)
Other names: CYP176A; CYP176A1; P450cin
Comments:
- A cytochrome P450 (heme-thiolate) protein that uses a flavodoxin-like redox partner to reduce the heme iron.
- Isolated from the bacterium Citrobacter braakii, which can use 1,8-cineole as the sole source of carbon.
- Formerly EC 1.14.13.156.
Class: Oxidoreductases (EC 1.-.-.-) > Acting on paired donors, with incorporation or reduction of molecular oxygen. The oxygen incorporated need not be derived from O2 (EC 1.14.-.-) > With reduced flavin or flavoprotein as one donor, and incorporation of one atom of oxygen (EC 1.14.14.-)
Rhea reactions: 1,8-cineole + reduced [flavodoxin] + O2 = 2-endo-hydroxy-1,8-cineole + oxidized [flavodoxin] + H2O + H(+) (RHEA:32899)
Cofactors recorded on its proteins: heme (1)
Pathways recorded on its proteins:
- Terpene metabolism; 1,8-cineol degradation (1)

Swiss-Prot proteins (1 in 1 organisms):
- Citrobacter braakii: cinA (Q8VQF6)
